MNXR154008: Oxidation of atorvastatin acid to 4-hydroxy-atorvastatin-acid in hepatocytes

Reaction: Atorvastatin-acid + H(+) + O2 + NADPH = para-hydroxyatorvastatin + NADP(+) + H2O
Mass and charge balanced.
Compounds:
- Atorvastatin-acid (MNXM1368376; biggM:atvacid), C33H35FN2O5, charge 0, SMILES CC(C)C1=C(C(=O)NC2=CC=CC=C2)C(C2=CC=CC=C2)=C(C2=CC=C(F)C=C2)N1CCC(O)CC(O)CC(=O)O
- H(+) (MNXM1; mnx:PROTON), H, charge 1, SMILES [H+]
- O2 (MNXM735438; chebi:15379), O2, charge 0, SMILES O=O
- NADPH (MNXM738702; chebi:57783), C21H26N7O17P3, charge -4, SMILES NC(=O)C1=CN([C@@H]2O[C@H](COP(=O)([O-])OP(=O)([O-])OC[C@H]3O[C@@H](N4C=NC5=C4N=CN=C5N)[C@H](OP(=O)([O-])[O-])[C@@H]3O)[C@@H](O)[C@H]2O)C=CC1
- para-hydroxyatorvastatin (MNXM159201; chebi:168285), C33H35FN2O6, charge 0, SMILES CC(C)C1=C(C(=O)NC2=CC=C(O)C=C2)C(C2=CC=CC=C2)=C(C2=CC=C(F)C=C2)N1CCC(O)CC(O)CC(=O)O
- NADP(+) (MNXM5; chebi:58349), C21H25N7O17P3, charge -3, SMILES NC(=O)C1=CC=C[N+]([C@@H]2O[C@H](COP(=O)([O-])OP(=O)([O-])OC[C@H]3O[C@@H](N4C=NC5=C4N=CN=C5N)[C@H](OP(=O)([O-])[O-])[C@@H]3O)[C@@H](O)[C@H]2O)=C1
- H2O (WATER; mnx:WATER), H2O, charge 0, SMILES [H]O[H]

The same reaction in each source database:
- BiGG 4HATVACIDOXDhc (Oxidation of atorvastatin acid to 4-hydroxy-atorvastatin-acid in hepatocytes): H2O H2O + Nicotinamide adenine dinucleotide phosphate + 4-hydroxy-atorvastatin-acid / para-hydroxy-atorvastatin acid = H+ + Nicotinamide adenine dinucleotide phosphate - reduced + O2 O2 + Atorvastatin-acid
- VMH 4HATVACIDOXDhc: O2 + h + Nicotinamide adenine dinucleotide phosphate - reduced + atorvastatin-acid => Water + Nicotinamide adenine dinucleotide phosphate + 4-hydroxy-atorvastatin-acid / para-hydroxy-atorvastatin acid
